An enzyme

[Reaction]
oxaloacetate = pyruvate + CO2

[Reactions in KEGG]
Oxaloacetate <=> Pyruvate + CO2 (R00217)
Methyloxaloacetate <=> 2-Oxobutanoate + CO2 (R00995)

[Substrates]
oxaloacetate

[Products]
pyruvate; CO2

[Pathways]
Pyruvate metabolism (map00620)
Metabolic pathways (map01100)

Name of this enzyme: oxaloacetate decarboxylase
EC 4.1.1.112
Class: Lyases > Carbon-carbon lyases > Carboxy-lyases
Systematic name: oxaloacetate carboxy-lyase (pyruvate-forming)
Also called: oxaloacetate beta-decarboxylase; oxalacetic acid decarboxylase; oxalate beta-decarboxylase; oxaloacetate carboxy-lyase

[Comment]
Requires a divalent metal cation. The enzymes from the fish Gadus morhua (Atlantic cod) and the bacterium Micrococcus luteus prefer Mn2+, while those from the bacteria Pseudomonas putida and Pseudomonas aeruginosa prefer Mg2+. Unlike EC 7.2.4.2 [oxaloacetate decarboxylase (Na+ extruding)], there is no evidence of the enzyme's involvement in Na+ transport.

[Orthologs]
oxaloacetate decarboxylase (bcpA, K01003)

[History]
EC 4.1.1.112 created 1961 as EC 4.1.1.3, modified 1986, modified 2000, part transferred 2018 to EC 4.1.1.112

[References]
Schmitt A et al. [Properties of oxaloacetate decarboxylase from codfish muscles] Hoppe Seylers Z Physiol Chem 347:18-34 (1966) PMID:5972993
Herbert D. Oxalacetic carboxylase of Micrococcus lysodeikticus. Methods Enzymol 1:753-757 (1955)
HORTON AA and KORNBERG HL. OXALOACETATE 4-CARBOXY-LYASE FROM PSEUDOMONAS OVALIS CHESTER. Biochim Biophys Acta 89:381-3 (1964) PMID:14205502
Sender PD et al. Characterization of an oxaloacetate decarboxylase that belongs to the malic enzyme family. FEBS Lett 570:217-22 (2004) PMID:15251467
Narayanan BC et al. Structure and function of PA4872 from Pseudomonas aeruginosa, a novel class of oxaloacetate decarboxylase from the PEP mutase/isocitrate lyase superfamily. Biochemistry 47:167-82 (2008) PMID:18081320
